YNCN0015W (SGD:S000006610)
Organism: Saccharomyces cerevisiae S288C
Type: Gene Ontology causal activity model

Annotated activities:
- YNCN0015W acts in translational elongation [PMID 9023104]
- YNCN0015W has triplet codon-amino acid adaptor activity [PMID 9023104]
Other statements:
- YNCN0015W (located in cytosol) [PMID 9023104]